Reaction: Reduced acceptor + 3,3',5'-Triiodothyronine <-> H+ + I- + Acceptor + 3,3'-Diiodothyronine (SABIO-RK)

Bos taurus: thyroxine 5'-deiodinase (EC 1.21.99.4), Q9BDR5. Source: A study of the characteristics of hepatic iodothyronine 5'-monodeiodinase in various vertebrate species (PMID 1639026).
  - Reduced acceptor + 3,3',5'-Triiodothyronine => Acceptor + I- + 3,3'-Diiodothyronine + H+; tissue liver; rate law Michaelis-Menten; pH 7.4, 37 °C; concentration(unknown compound) 0.008 to 0.36 mg/ml, Vmax 3.611e-09 mol s^-1 g^-1, concentration(3,3',5'-Triiodothyronine) 1e-07 to 8e-07 M, concentration(Reduced acceptor) 0.01 M, Km(3,3',5'-Triiodothyronine) 2.4e-07 M
  - Reduced acceptor + 3,3',5'-Triiodothyronine => Acceptor + I- + H+ + 3,3'-Diiodothyronine; tissue liver; inhibited by Aurothioglucose; concentration(Reduced acceptor) 0.01 M, concentration(Aurothioglucose) 0 to 5e-07 M, concentration(3,3',5'-Triiodothyronine) 6e-10 M, IC50(Aurothioglucose) 1.2e-08 M
Cavia porcellus: thyroxine 5'-deiodinase (EC 1.21.99.4). Source: A study of the characteristics of hepatic iodothyronine 5'-monodeiodinase in various vertebrate species (PMID 1639026).
  - Reduced acceptor + 3,3',5'-Triiodothyronine => H+ + I- + 3,3'-Diiodothyronine + Acceptor; tissue liver; rate law Michaelis-Menten; pH 7.4, 37 °C; concentration(3,3',5'-Triiodothyronine) 1e-07 to 8e-07 M, concentration(Reduced acceptor) 0.01 M, Vmax 2.778e-08 mol s^-1 g^-1, Km(3,3',5'-Triiodothyronine) 5.1e-07 M, concentration(unknown compound) 0.008 to 0.36 mg/ml
  - Reduced acceptor + 3,3',5'-Triiodothyronine => H+ + Acceptor + I- + 3,3'-Diiodothyronine; tissue liver; inhibited by Aurothioglucose
Gallus gallus: thyroxine 5'-deiodinase (EC 1.21.99.4).
  - 3,3',5'-Triiodothyronine + Reduced acceptor => I- + 3,3'-Diiodothyronine + H+ + Acceptor; rate law Michaelis-Menten; recombinant; pH 6.9, 37 °C; Km(3,3',5'-Triiodothyronine) 8.69e-09 M, concentration(3,3',5'-Triiodothyronine) 1e-09 to 7.5e-09 M, concentration(unknown compound) 0.1 to 0.5 mg/ml, Vmax 4.667e-12 mol s^-1 g^-1
Gallus gallus: thyroxine 5'-deiodinase (EC 1.21.99.4), DIO1 (O42411). Source: A study of the characteristics of hepatic iodothyronine 5'-monodeiodinase in various vertebrate species (PMID 1639026).
  - 3,3',5'-Triiodothyronine + Reduced acceptor => 3,3'-Diiodothyronine + Acceptor + I- + H+; tissue liver; rate law Michaelis-Menten; pH 7.4, 37 °C; concentration(Reduced acceptor) 0.01 M, Vmax 6.944e-09 mol s^-1 g^-1, concentration(unknown compound) 0.008 to 0.36 mg/ml, concentration(3,3',5'-Triiodothyronine) 1e-07 to 8e-07 M, Km(3,3',5'-Triiodothyronine) 6.6e-07 M
  - 3,3',5'-Triiodothyronine + Reduced acceptor => Acceptor + H+ + 3,3'-Diiodothyronine + I-; tissue liver; inhibited by Aurothioglucose
Homo sapiens: thyroxine 5'-deiodinase (EC 1.21.99.4), DIO1 (P49895). Source: The iodothyronine selenodeiodinases are thioredoxin-fold family proteins containing a glycoside hydrolase clan GH-A-like structure (PMID 12847093).
  - 3,3',5'-Triiodothyronine + Reduced acceptor => H+ + 3,3'-Diiodothyronine + I- + Acceptor
  values for mutant E156D, pH 6.9, 37.0 °C: Km(3,3',5'-Triiodothyronine) 1.8e-06 M
  values for mutant E214A, pH 6.9, 37.0 °C: Km(3,3',5'-Triiodothyronine) 1.5e-06 M
Homo sapiens: thyroxine 5'-deiodinase (EC 1.21.99.4), DIO1 (P49895). Source: A study of the characteristics of hepatic iodothyronine 5'-monodeiodinase in various vertebrate species (PMID 1639026).
  - Reduced acceptor + 3,3',5'-Triiodothyronine => H+ + Acceptor + I- + 3,3'-Diiodothyronine; tissue liver; rate law Michaelis-Menten; pH 7.4, 37 °C; concentration(3,3',5'-Triiodothyronine) 1e-07 to 8e-07 M, concentration(Reduced acceptor) 0.01 M, concentration(unknown compound) 0.008 to 0.36 mg/ml, Km(3,3',5'-Triiodothyronine) 7e-07 M, Vmax 3.889e-09 mol s^-1 g^-1
  - 3,3',5'-Triiodothyronine + Reduced acceptor => 3,3'-Diiodothyronine + I- + Acceptor + H+; tissue liver; inhibited by Aurothioglucose
Mus musculus: thyroxine 5'-deiodinase (EC 1.21.99.4), Dio1 (Q61153). Source: A study of the characteristics of hepatic iodothyronine 5'-monodeiodinase in various vertebrate species (PMID 1639026).
  - Reduced acceptor + 3,3',5'-Triiodothyronine => Acceptor + I- + 3,3'-Diiodothyronine + H+; tissue liver; rate law Michaelis-Menten; pH 7.4, 37 °C; Km(3,3',5'-Triiodothyronine) 2.8e-07 M, concentration(Reduced acceptor) 0.01 M, Vmax 3.889e-09 mol s^-1 g^-1, concentration(unknown compound) 0.008 to 0.36 mg/ml, concentration(3,3',5'-Triiodothyronine) 1e-07 to 8e-07 M
  - 3,3',5'-Triiodothyronine + Reduced acceptor => H+ + Acceptor + 3,3'-Diiodothyronine + I-; tissue liver; inhibited by Aurothioglucose; concentration(Aurothioglucose) 0 to 5e-07 M, concentration(3,3',5'-Triiodothyronine) 6e-10 M, concentration(Reduced acceptor) 0.01 M, IC50(Aurothioglucose) 1.1e-08 M
Mus musculus: thyroxine 5'-deiodinase (EC 1.21.99.4), Dio2 (Q9Z1Y9). Source: Biochemical and molecular biological evidence for the presence of type II iodothyronine deiodinase in mouse mammary gland (PMID 10715551).
  - 3,3',5'-Triiodothyronine + Reduced acceptor => 3,3'-Diiodothyronine + I- + Acceptor + H+; tissue mammary gland; rate law Michaelis-Menten; pH 7, 37 °C; concentration(unknown compound) 0.4 to 1 mg/ml, concentration(3,3',5'-Triiodothyronine) 1e-09 to 3e-09 M, Km(3,3',5'-Triiodothyronine) 1.7e-08 M
Ovis aries: thyroxine 5'-deiodinase (EC 1.21.99.4). Source: A study of the characteristics of hepatic iodothyronine 5'-monodeiodinase in various vertebrate species (PMID 1639026).
  - Reduced acceptor + 3,3',5'-Triiodothyronine => H+ + 3,3'-Diiodothyronine + I- + Acceptor; tissue liver; rate law Michaelis-Menten; pH 7.4, 37 °C; concentration(Reduced acceptor) 0.01 M, Km(3,3',5'-Triiodothyronine) 6.9e-07 M, Vmax 2.778e-09 mol s^-1 g^-1, concentration(unknown compound) 0.008 to 0.36 mg/ml, concentration(3,3',5'-Triiodothyronine) 1e-07 to 8e-07 M
  - Reduced acceptor + 3,3',5'-Triiodothyronine => H+ + 3,3'-Diiodothyronine + I- + Acceptor; tissue liver; inhibited by Aurothioglucose
Rattus norvegicus: thyroxine 5'-deiodinase (EC 1.21.99.4).
  - Reduced acceptor + 3,3',5'-Triiodothyronine => H+ + Acceptor + I- + 3,3'-Diiodothyronine; rate law Michaelis-Menten; recombinant; pH 7.4, 37 °C; concentration(Reduced acceptor) 0.0005 M, Vmax 2.65e-12 ± 1.433e-12 mol s^-1 g^-1, Km(3,3',5'-Triiodothyronine) 1.9e-08 ± 5e-09 M
Rattus norvegicus: thyroxine 5'-deiodinase (EC 1.21.99.4), Dio1 (P24389). Source: The cDNA for the type I iodothyronine 5'-deiodinase encodes an enzyme manifesting both high Km and low Km activity. Evidence that rat liver and kidney contain a single enzyme which converts thyroxine to 3,5,3'-triiodothyronine (PMID 1618759).
  - 3,3',5'-Triiodothyronine + Reduced acceptor => 3,3'-Diiodothyronine + Acceptor + H+ + I-; tissue liver; rate law Michaelis-Menten; recombinant; pH 7, 37 °C; Km(3,3',5'-Triiodothyronine) 1.5e-09 M, Vmax 3e-14 mol s^-1 g^-1
  - 3,3',5'-Triiodothyronine + Reduced acceptor => H+ + 3,3'-Diiodothyronine + Acceptor + I-; tissue liver; rate law Michaelis-Menten; recombinant; pH 7, 37 °C; concentration(Reduced acceptor) 4.2e-05 M, Km(3,3',5'-Triiodothyronine) 1.1e-09 M, Vmax 2.417e-13 mol s^-1 g^-1
  - 3,3',5'-Triiodothyronine + Reduced acceptor => H+ + 3,3'-Diiodothyronine + I- + Acceptor; tissue liver; rate law Michaelis-Menten; recombinant; pH 7, 37 °C; concentration(Reduced acceptor) 0.005 M, Vmax 7.333e-14 ± 3e-14 mol s^-1 g^-1, Km(3,3',5'-Triiodothyronine) 5e-10 ± 2e-10 M
  - Reduced acceptor + 3,3',5'-Triiodothyronine => H+ + 3,3'-Diiodothyronine + I- + Acceptor; tissue liver; rate law Michaelis-Menten; recombinant; pH 7.4, 37 °C; concentration(Reduced acceptor) 0.0005 M, Km(3,3',5'-Triiodothyronine) 2.1e-08 ± 5e-09 M, Vmax 9.833e-13 ± 3.667e-13 mol s^-1 g^-1
  - Reduced acceptor + 3,3',5'-Triiodothyronine => H+ + I- + Acceptor + 3,3'-Diiodothyronine; tissue liver; rate law Michaelis-Menten; recombinant; pH 7, 37 °C; concentration(Reduced acceptor) 0.02 M, Vmax 1e-11 to 2e-11 mol s^-1 g^-1, Km(3,3',5'-Triiodothyronine) 1e-07 M
  - Reduced acceptor + 3,3',5'-Triiodothyronine => 3,3'-Diiodothyronine + H+ + I- + Acceptor; tissue liver; rate law Michaelis-Menten; recombinant; pH 7, 37 °C; Vmax 3.833e-13 mol s^-1 g^-1, Km(3,3',5'-Triiodothyronine) 1e-09 M
  - 3,3',5'-Triiodothyronine + Reduced acceptor => I- + 3,3'-Diiodothyronine + H+ + Acceptor; tissue liver; rate law Michaelis-Menten; recombinant; pH 7, 37 °C; Vmax 3.317e-12 mol s^-1 g^-1, Km(3,3',5'-Triiodothyronine) 2e-09 M, concentration(Reduced acceptor) 4.2e-05 M
  - 3,3',5'-Triiodothyronine + Reduced acceptor => H+ + I- + 3,3'-Diiodothyronine + Acceptor; tissue liver; rate law Michaelis-Menten; recombinant; pH 7, 37 °C; Vmax 2.15e-13 ± 1.067e-13 mol s^-1 g^-1, Km(3,3',5'-Triiodothyronine) 8e-10 ± 5e-10 M, concentration(Reduced acceptor) 0.005 M
  - 3,3',5'-Triiodothyronine + Reduced acceptor => Acceptor + 3,3'-Diiodothyronine + I- + H+; tissue liver; rate law Michaelis-Menten; recombinant; pH 7, 37 °C; concentration(Reduced acceptor) 0.02 M, Km(3,3',5'-Triiodothyronine) 7e-08 to 1.2e-07 M, Vmax 7.833e-11 to 1.517e-10 mol s^-1 g^-1
  - Reduced acceptor + 3,3',5'-Triiodothyronine => H+ + 3,3'-Diiodothyronine + Acceptor + I-; tissue liver; rate law Michaelis-Menten; recombinant; pH 7, 37 °C; Vmax 6.833e-13 mol s^-1 g^-1, Km(3,3',5'-Triiodothyronine) 1.6e-09 M
  - 3,3',5'-Triiodothyronine + Reduced acceptor => H+ + Acceptor + 3,3'-Diiodothyronine + I-; tissue liver; rate law Michaelis-Menten; recombinant; pH 7, 37 °C; Vmax 2.033e-12 mol s^-1 g^-1, concentration(Reduced acceptor) 4.2e-05 M, Km(3,3',5'-Triiodothyronine) 2.4e-09 M
  - Reduced acceptor + 3,3',5'-Triiodothyronine => Acceptor + 3,3'-Diiodothyronine + H+ + I-; tissue liver; inhibited by Iopanoic acid; rate law Competitive inhibition; recombinant; pH 7.4, 37 °C; Km(3,3',5'-Triiodothyronine) 2.1e-08 ± 5e-09 M, concentration(Reduced acceptor) 0.0005 M, Ki(Iopanoic acid) 5e-07 M, Vmax 9.833e-13 ± 3.667e-13 mol s^-1 g^-1
  - 3,3',5'-Triiodothyronine + Reduced acceptor => 3,3'-Diiodothyronine + I- + Acceptor + H+; tissue liver; inhibited by Iopanoic acid; rate law Competitive inhibition; recombinant; pH 7, 37 °C; Vmax 7.833e-11 to 1.517e-10 mol s^-1 g^-1, Ki(Iopanoic acid) 0.0001 M, concentration(Reduced acceptor) 0.02 M, Km(3,3',5'-Triiodothyronine) 7e-08 to 1.2e-07 M
  - 3,3',5'-Triiodothyronine + Reduced acceptor => 3,3'-Diiodothyronine + H+ + Acceptor + I-; tissue liver; inhibited by Iopanoic acid; rate law Competitive inhibition; recombinant; pH 7.4, 37 °C; Km(3,3',5'-Triiodothyronine) 1.9e-08 ± 5e-09 M, Ki(Iopanoic acid) 5e-07 M, Vmax 2.65e-12 ± 1.433e-12 mol s^-1 g^-1, concentration(Reduced acceptor) 0.0005 M
Rattus norvegicus: thyroxine 5'-deiodinase (EC 1.21.99.4), Dio1 (P24389). Source: A study of the characteristics of hepatic iodothyronine 5'-monodeiodinase in various vertebrate species (PMID 1639026).
  - Reduced acceptor + 3,3',5'-Triiodothyronine => H+ + Acceptor + 3,3'-Diiodothyronine + I-; tissue liver; rate law Michaelis-Menten; pH 7.4, 37 °C; Km(3,3',5'-Triiodothyronine) 2.1e-07 M, concentration(3,3',5'-Triiodothyronine) 1e-07 to 8e-07 M, concentration(Reduced acceptor) 0.01 M, concentration(unknown compound) 0.008 to 0.36 mg/ml, Vmax 8.333e-09 mol s^-1 g^-1
  - Reduced acceptor + 3,3',5'-Triiodothyronine => 3,3'-Diiodothyronine + I- + H+ + Acceptor; tissue liver; inhibited by Aurothioglucose; concentration(Reduced acceptor) 0.01 M, concentration(Aurothioglucose) 0 to 5e-07 M, concentration(3,3',5'-Triiodothyronine) 6e-10 M, IC50(Aurothioglucose) 6.7e-09 M
Sus scrofa: thyroxine 5'-deiodinase (EC 1.21.99.4), DIO1 (Q6QN13). Source: A study of the characteristics of hepatic iodothyronine 5'-monodeiodinase in various vertebrate species (PMID 1639026).
  - Reduced acceptor + 3,3',5'-Triiodothyronine => I- + H+ + Acceptor + 3,3'-Diiodothyronine; tissue liver; rate law Michaelis-Menten; pH 7.4, 37 °C; concentration(unknown compound) 0.008 to 0.36 mg/ml, Km(3,3',5'-Triiodothyronine) 3.3e-07 M, concentration(3,3',5'-Triiodothyronine) 1e-07 to 8e-07 M, Vmax 5e-09 mol s^-1 g^-1, concentration(Reduced acceptor) 0.01 M
  - Reduced acceptor + 3,3',5'-Triiodothyronine => I- + H+ + Acceptor + 3,3'-Diiodothyronine; tissue liver; inhibited by Aurothioglucose; IC50(Aurothioglucose) 7e-09 M, concentration(3,3',5'-Triiodothyronine) 6e-10 M, concentration(Reduced acceptor) 0.01 M, concentration(Aurothioglucose) 0 to 5e-07 M